microRNA: hsa-miR-526a
Species: Homo sapiens
Database: DIANA-TarBase

Experimentally supported targets (38):
CCT2, SUGP2, RIF1, TIMP2, HADHA, TRIM4, NARS2, CD44, FOXK1, CKAP4, TMEM200A, HOXA10, TAOK1, GGA3, LPAR1, SIK2, SLC39A6, PLEKHB2, FRMPD4, SLC20A1, MME, TDG, ERCC4, CERS2, TXLNA,
GLIS3, CREBRF, YWHAZ, RGS4, SRRM2, DSEL, TNFRSF10B, PLAGL2, SNRPD1, TGFBR2, NBAS, CYB5R3, ERBIN
